Organism: Homo sapiens

Steps in order:

Step 1: RUNX1:CBFB binds FOXP3 gene
Inputs: RUNX1:CBFB + FOXP3 Gene
Outputs: RUNX1:CBFB:FOXP3 gene
Compartment: nucleoplasm
RUNX1, in complex with CBFB, binds to at least two regulatory elements in the promoter of the FOXP3 gene (Kitoh et al. 2009).
Where:
  RUNX1:CBFB = complex of RUNX1, CBFB
  RUNX1:CBFB:FOXP3 gene = complex of RUNX1:CBFB, FOXP3 Gene
References, PMID: 19800266
Follows, from another pathway: CBFB binds RUNX1
Next: step 2

Step 2: FOXP3 gene expression is stimulated by RUNX1:CBFB
Inputs: FOXP3 Gene
Outputs: FOXP3
Compartment: nucleoplasm
Activators (+): RUNX1:CBFB:FOXP3 gene (active unit: RUNX1:CBFB)
Binding of the RUNX1:CBFB complex to the promoter of the FOXP3 gene stimulates FOXP3 transcription (Kitoh et al. 2009).
References, PMID: 19800266
Next: step 3

Step 3: RUNX1 binds FOXP3
Inputs: FOXP3 + RUNX1:CBFB
Outputs: RUNX1:CBFB:FOXP3
Compartment: nucleoplasm
RUNX1 forms a complex with FOXP3. This interaction involves the C-terminus of RUNX1 and the FOXP3 region between the forkhead domain and the leucine zipper motif (Ono et al. 2007).
Where:
  RUNX1:CBFB:FOXP3 = complex of FOXP3, RUNX1:CBFB
References, PMID: 17377532
Next: step 8, step 5, step 4

Step 4: RUNX1, FOXP3 and NFATC2 bind the IL2 gene promoter
Inputs: IL2 gene + RUNX1:CBFB:FOXP3 + NFATC2
Outputs: RUNX1:CBFB:FOXP3:NFATC2:IL2 gene
Compartment: nucleoplasm
The complex of FOXP3 and RUNX1 (RUNX1 being consitutively associated with CBFB) can bind to the IL2 gene promoter in cooperation with NFATC2 (NFAT1). The NFAT response element is adjacent to RUNX1 response element in the IL2 promoter (Wu et al. 2006, Ono et al. 2007).
Where:
  RUNX1:CBFB:FOXP3:NFATC2:IL2 gene = complex of IL2 gene, RUNX1:CBFB:FOXP3, NFATC2
References, PMID: 16873067, 17377532
Next: step 18

Step 5: RUNX1 and FOXP3 bind the IFNG gene
Inputs: IFNG gene + RUNX1:CBFB:FOXP3
Outputs: RUNX1:CBFB:FOXP3:IFNG gene
Compartment: nucleoplasm
The complex of FOXP3 and the RUNX1:CBFB heterodimer binds the interferon gamma (IFNG) gene promoter (Ono et al. 2007).
Where:
  RUNX1:CBFB:FOXP3:IFNG gene = complex of IFNG gene, RUNX1:CBFB:FOXP3
References, PMID: 17377532
Next: step 14

Step 6: FOXP3 in complex with RUNX1 binds the CTLA4 gene promoter
Inputs: CTLA4 gene + RUNX1:CBFB:FOXP3
Outputs: RUNX1:CBFB:FOXP3:CTLA4 gene
Compartment: nucleoplasm
The complex of FOXP3 and the RUNX1:CBFB heterodimer binds the promoter of the CTLA4 gene (Ono et al. 2007). It is probable that FOXP3 acts as part of a complex with NFATC2 (Wu et al. 2006).
Where:
  RUNX1:CBFB:FOXP3:CTLA4 gene = complex of CTLA4 gene, RUNX1:CBFB:FOXP3
References, PMID: 16873067, 17377532
Next: step 20

Step 7: FOXP3 in complex with RUNX1 binds intron 1 of the IL2RA (CD25) gene
Inputs: CD25 gene (IL2RA) + RUNX1:CBFB:FOXP3
Outputs: RUNX1:CBFB:FOXP3:IL2RA gene
Compartment: nucleoplasm
FOXP3 bound to the RUNX1:CBFB complex binds the first intron of the IL2RA (CD25) gene (Ono et al. 2007). It is probable that FOXP3 acts as part of a complex with NFATC2 (Wu et al. 2006).
Where:
  RUNX1:CBFB:FOXP3:IL2RA gene = complex of CD25 gene (IL2RA), RUNX1:CBFB:FOXP3
References, PMID: 16873067, 17377532
Next: step 16

Step 8: FOXP3 in complex with RUNX1 binds to the TNFRSF18 (GITR) gene intron 1
Inputs: GITR gene (TNFRSF18) + RUNX1:CBFB:FOXP3
Outputs: RUNX1:CBFB:FOXP3:GITR gene
Compartment: nucleoplasm
FOXP3 bound to the RUNX1:CBFB complex binds to the first intron of the TNFRSF18 (GITR) gene (Ono et al. 2007). It is probable that FOXP3 acts as part of a complex with NFATC2 (Wu et al. 2006).
Where:
  RUNX1:CBFB:FOXP3:GITR gene = complex of GITR gene (TNFRSF18), RUNX1:CBFB:FOXP3
References, PMID: 16873067, 17377532
Next: step 10

Step 9: RUNX1 binds to TNFRSF18 (GITR) gene promoter and intron 1
Inputs: GITR gene (TNFRSF18) + RUNX1:CBFB
Outputs: RUNX1:CBFB:GITR gene
Compartment: nucleoplasm
The RUNX1:CBFB complex binds to the promoter and the first intron of the TNFRSF18 (GITR) gene (Ono et al. 2007).
Where:
  RUNX1:CBFB:GITR gene = complex of GITR gene (TNFRSF18), RUNX1:CBFB
References, PMID: 17377532
Follows, from another pathway: CBFB binds RUNX1
Next: step 10

Step 10: TNFRSF18 (GITR) gene expression is stimulated by FOXP3 and inhibited by RUNX1
Inputs: GITR gene (TNFRSF18) [nucleoplasm]
Outputs: TNFRSF18 [plasma membrane]
Activators (+): RUNX1:CBFB:FOXP3:GITR gene [nucleoplasm] (active unit: FOXP3)
Inhibitors (-): RUNX1:CBFB:GITR gene [nucleoplasm] (active unit: RUNX1:CBFB)
Binding of FOXP3 in complex with RUNX1 to the first intron of the TNFRSF18 (GITR) gene stimulates TNFRSF18 transcription. When FOXP3 is not present, RUNX1 inhibits TNFRSF18 transcription. High level of TNFRSF18 at the cell surface is one of the hallmarks of regulatory T cells (Tregs) (Ono et al. 2007). It is probable that FOXP3 acts as part of a complex with NFATC2 (Wu et al. 2006).
References, PMID: 16873067, 17377532

Step 11: RUNX1 binds the CR1 gene promoter
Inputs: RUNX1:CBFB + CR1 gene
Outputs: RUNX1:CBFB:CR1 gene
Compartment: nucleoplasm
The RUNX1:CBFB complex binds the promoter of the CR1 (CD35) gene, encoding Complement receptor type 1 (Kim et al. 1999, Rho et al. 2002).
Where:
  RUNX1:CBFB:CR1 gene = complex of RUNX1:CBFB, CR1 gene
References, PMID: 10533284, 12220513
Next: step 12

Step 12: CR1 gene expression is stimulated by RUNX1
Inputs: CR1 gene [nucleoplasm]
Outputs: CR1 [plasma membrane]
Activators (+): RUNX1:CBFB:CR1 gene [nucleoplasm] (active unit: RUNX1:CBFB)
Binding of the RUNX1:CBFB complex to the promoter of the CR1 (CD35) gene stimulates CR1 transcription. The CR1 gene encodes Complement receptor type 1. Binding of an ETS family member to an ETS site adjacent to the RUNX1 site in the CR1 gene promoter probably contributes to CR1 expression (Kim et al. 1999, Rho et al. 2004).
References, PMID: 10533284, 12220513

Step 13: RUNX1 binds the IFNG promoter
Inputs: RUNX1:CBFB + IFNG gene
Outputs: RUNX1:CBFB:IFNG gene
Compartment: nucleoplasm
The RUNX1:CBFB complex binds to the interferon gamma (IFNG) gene promoter (Ono et al. 2007).
Where:
  RUNX1:CBFB:IFNG gene = complex of RUNX1:CBFB, IFNG gene
References, PMID: 17377532
Follows, from another pathway: CBFB binds RUNX1
Next: step 14

Step 14: IFNG gene expression is stimulated by RUNX1 and inhibited by FOXP3
Inputs: IFNG gene [nucleoplasm]
Outputs: IFNG [extracellular region]
Activators (+): RUNX1:CBFB:IFNG gene [nucleoplasm] (active unit: RUNX1:CBFB)
Inhibitors (-): RUNX1:CBFB:FOXP3:IFNG gene [nucleoplasm] (active unit: FOXP3)
Binding of the RUNX1:CBFB complex to the interferon gamma (IFNG) gene promoter stimulates IFNG transcription. If FOXP3 is present in the complex with RUNX1, the IFNG gene transcription is inhibited. Suppressed IFNG production is one of the hallmarks of regulatory T cells (Tregs) (Ono et al. 2007).
References, PMID: 17377532

Step 15: RUNX1 binds intron 1 of IL2RA (CD25) gene
Inputs: CD25 gene (IL2RA) + RUNX1:CBFB
Outputs: RUNX1:CBFB:CD25 gene
Compartment: nucleoplasm
The RUNX1:CBFB complex binds the first intron of the IL2RA (CD25) gene (Ono et al. 2007).
Where:
  RUNX1:CBFB:CD25 gene = complex of CD25 gene (IL2RA), RUNX1:CBFB
References, PMID: 17377532
Follows, from another pathway: CBFB binds RUNX1
Next: step 16

Step 16: IL2RA (CD25) gene expression is stimulated by FOXP3 and inhibited by RUNX1
Inputs: CD25 gene (IL2RA) [nucleoplasm]
Outputs: IL2RA [plasma membrane]
Activators (+): RUNX1:CBFB:FOXP3:IL2RA gene [nucleoplasm] (active unit: FOXP3)
Inhibitors (-): RUNX1:CBFB:CD25 gene [nucleoplasm] (active unit: RUNX1:CBFB)
The RUNX1:CBFB complex inhibits transcription of the IL2RA (CD25) gene. Once FOXP3 binds to RUNX1, transcription of the IL2RA gene is stimulated. High IL2RA expression at the cell surface is one of the hallmarks of regulatory T cells (Tregs) (Ono et al. 2007). It is probable that FOXP3 acts as part of a complex with NFATC2 (Wu et al. 2006).
References, PMID: 16873067, 17377532

Step 17: RUNX1 and NFATC2 bind the IL2 gene promoter
Inputs: IL2 gene + RUNX1:CBFB + NFATC2
Outputs: RUNX1:CBFB:NFATC2:IL2 gene
Compartment: nucleoplasm
The complex of CBFB and RUNX1 (AML1) binds to the promoter of the IL2 gene in cooperation with NFATC2 (NFAT1). NFAT response element is adjacent to RUNX1 response element in the IL2 promoter (Ono et al. 2007).
Where:
  RUNX1:CBFB:NFATC2:IL2 gene = complex of IL2 gene, RUNX1:CBFB, NFATC2
References, PMID: 17377532
Next: step 18

Step 18: IL2 gene expression is stimulated by RUNX1 and NFATC2 and repressed by FOXP3
Inputs: IL2 gene [nucleoplasm]
Outputs: IL2 [extracellular region]
Activators (+): RUNX1:CBFB:NFATC2:IL2 gene [nucleoplasm] (active unit: RUNX1:CBFB, NFATC2)
Inhibitors (-): RUNX1:CBFB:FOXP3:NFATC2:IL2 gene [nucleoplasm] (active unit: FOXP3)
The RUNX1:CBFB complex in cooperation with NFATC2 (NFAT1) stimulates transcription of the IL2 gene. In the presence of FOXP3, however, transcription of the IL2 gene is suppressed. Suppressed IL2 production is one of the hallmarks of regulatory T cells (Tregs) (Wu et al. 2006, Ono et al. 2007).
References, PMID: 16873067, 17377532

Step 19: RUNX1 binds the promoter of the CTLA4 gene
Inputs: RUNX1:CBFB + CTLA4 gene
Outputs: RUNX1:CBFB:CTLA4 gene
Compartment: nucleoplasm
The RUNX1:CBFB complex binds the promoter of the CTLA4 gene (Ono et al. 2007).
Where:
  RUNX1:CBFB:CTLA4 gene = complex of RUNX1:CBFB, CTLA4 gene
References, PMID: 17377532
Next: step 20

Step 20: CTLA4 gene expression is stimulated by FOXP3 and inhibited by RUNX1
Inputs: CTLA4 gene [nucleoplasm]
Outputs: CTLA4 [plasma membrane]
Activators (+): RUNX1:CBFB:FOXP3:CTLA4 gene [nucleoplasm] (active unit: FOXP3)
Inhibitors (-): RUNX1:CBFB:CTLA4 gene [nucleoplasm] (active unit: RUNX1:CBFB)
Binding of the RUNX1:CBFB complex to the promoter of the CTLA4 gene inhibits CTLA4 transcription. Once FOXP3 is associated with RUNX1, the CTLA4 gene transcription is stimulated. High cells surface level of CTLA4 is one of the hallmarks of regulatory T cells (T regs) (Ono et al. 2007). It is probable that FOXP3 acts as part of a complex with NFATC2 (Wu et al. 2006).
References, PMID: 16873067, 17377532

Members (10): CBFB, CR1, CTLA4, FOXP3, IFNG, IL2, IL2RA, NFATC2, RUNX1, TNFRSF18

Name of the pathway: RUNX1 and FOXP3 control the development of regulatory T lymphocytes (Tregs)
Reactome R-HSA-8877330; GO: regulation of regulatory T cell differentiation (GO:0045589)

Parent pathway: Transcriptional regulation by RUNX1

The complex of CBFB and RUNX1 (AML1) controls transcription of the FOXP3 gene. FOXP3 is a transcription factor that acts as a key regulator of development and function of regulatory T lymphocytes (Tregs). Tregs are CD25+CD4+ T lymphocytes involved in suppression of aberrant immune responses seen in autoimmune diseases and allergies. FOXP3 can bind to RUNX1 and control transcriptional activity of the RUNX1:CBFB complex. RUNX1 stimulates transcription of IL2 and IFNG1 (IFN-gamma), and the expression of these two genes is repressed upon binding of FOXP3 to RUNX1. The complex of FOXP3 and RUNX1, on the other hand, stimulates transcription of cell surface markers of Tregs, such as CD25, CTLA-4 and GITR. In the absence of FOXP3, RUNX1 represses transcription of these genes (Shevach 2000, Maloy and Powrie 2001, Sakaguchi 2004, Ono et al. 2007, Kitoh et al. 2009).
The RUNX1:CBFB complex directly stimulates transcription of the CR1 gene, encoding Complement receptor type 1 (CD35) (Kim et al. 1999, Rho et al. 2002). Expression of CR1 on the surface of activated T cells contributes to generation of Tregs (Torok et al. 2015).
References, PMID: 10533284, 15032588, 12220513, 16873067, 17377532, 19800266, 25742728, 10837065, 11526392